DEGs from GSE49028 dataset of binge ethanol-treated mice on signaling pathways related to anxiety and locomotor activity
Sex dependent correlation of spleen atrophy and behavior deficits induced by binge treatment with ethanol in rodent models. Jonathan Zhang, et al. NeuroImmune Pharm Ther. 2024 Dec 11;4(1). PMC12041846, F6B

Regulation of DEGs from GSE49028 dataset of binge ethanol-treated mice on signaling pathways related to anxiety and locomotor activity. Regulation of dopamine-DARPP32 feedback in cAMP signaling through overlay of DEGs associated with acute alcohol exposure onto dopamine-DARPP32 feedback in cAMP signaling resulted inhibition of the signaling pathway and inhibited the function of expression of cell survival genes (z-score activation=−0.174, −log(p-value)=2.04)

Candidate Homo sapiens genes, from OCR of the figure and alias matching: PAWR, CALY, GNAS, GNAQ, COMP, NOS1, PPP1R18, CDK5, CAMK4, ATF1, CREM, CREBBP
